beta-D-glucose-6-phosphate:NAD+ 1-oxidoreductase
KEGG reaction R10907

## Equation
beta-D-Glucose 6-phosphate + NAD+ <=> D-Glucono-1,5-lactone 6-phosphate + NADH + H+

## Compounds
- NAD+ (C00003, C21H28N7O14P2)
- NADH (C00004, C21H29N7O14P2)
- H+ (C00080, H)
- beta-D-Glucose 6-phosphate (C01172, C6H13O9P)
- D-Glucono-1,5-lactone 6-phosphate (C01236, C6H11O9P)

## Substrate-product pairs
- NAD+ / NADH (RC00001)
- beta-D-Glucose 6-phosphate / D-Glucono-1,5-lactone 6-phosphate (RC00066)

## Pathways
- Pentose phosphate pathway (map00030)
- Metabolic pathways (map01100)
- Biosynthesis of secondary metabolites (map01110)
- Microbial metabolism in diverse environments (map01120)
- Carbon metabolism (map01200)

## Modules
- Pentose phosphate pathway (Pentose phosphate cycle) (M00004)
- Pentose phosphate pathway, oxidative phase, glucose-6P => ribulose-5P (M00006)

## Enzymes
- glucose-6-phosphate dehydrogenase [NAD(P)+] (EC 1.1.1.363)
- glucose-6-phosphate dehydrogenase (NAD+) (EC 1.1.1.388)

## Orthologs
- glucose-6-phosphate 1-dehydrogenase (G6PD, zwf, K00036): human G6PD; budding yeast ZWF1; Arabidopsis G6PD4, G6PD3, G6PD5, G6PD2, G6PD1, G6PD6; E. coli zwf
- NAD+ dependent glucose-6-phosphate dehydrogenase (azf, K19243)
